Relations of Homo sapiens ASS1P9 in Comparative Toxicogenomics Database, through Pathway Commons

ASS1P9 is affected by N-methyl-4-phenylpyridinium [PMID 24810058].